Target: β3-adrenoceptor
Class: G protein-coupled receptor
Family: Adrenoceptors
Genes: human ADRB3; mouse Adrb3; rat Adrb3

Ligands:
Endogenous: (-)-adrenaline (agonist, full agonist; pKi 3.9-4.7; human; PMID 9131260, 7921620, 14730417, 21152092, 20590599, 24183974)
Endogenous: (-)-noradrenaline (agonist; pKi 4.2; rat; PMID 14744619)
Endogenous: (-)-noradrenaline (agonist; pKi 4.4-6.3; human; PMID 9131260, 7921620, 14730417, 14744619, 20590599, 24183974)
Endogenous: (-)-noradrenaline (agonist, full agonist; pKi 3.8-5.7; mouse; PMID 9131260, 7921620, 14744619)
Approved drug: (-)-adrenaline (agonist; pEC50 7.5-7.6; mouse; PMID 8719421, 7921620)
Approved drug: (-)-adrenaline (agonist; pKi 5.3; mouse; PMID 9131260, 8719421, 7921620)
Approved drug: (-)-adrenaline (agonist; pEC50 6.5-7.3; human; PMID 7921620, 20590599, 16129733)
Approved drug: (-)-noradrenaline (agonist; pEC50 7.9; mouse; PMID 7921620)
Approved drug: (-)-noradrenaline (agonist; pEC50 7.2-8.2; human; PMID 7921620, 20590599, 16129733)
Approved drug: acebutolol (agonist, partial agonist; pKi 4.4; human; PMID 15655528, 21152092)
Approved drug: alprenolol (agonist, partial agonist; pKi 6.9-7.5; human; PMID 15655528, 9131260, 7921620, 14730417, 21152092, 21870877)
Approved drug: alprenolol (agonist, partial agonist; pKi 7.0; mouse; PMID 7921620)
Approved drug: alprenolol (agonist, partial agonist; pEC50 5.6-6.7; human; PMID 7921620, 16129733)
Approved drug: alprenolol (agonist, partial agonist; pEC50 6.1; mouse; PMID 7921620)
Approved drug: carazolol (agonist; pEC50 7.6; mouse; PMID 8719421)
Approved drug: carazolol (agonist; pKi 7.7; mouse; PMID 8719421)
Approved drug: carazolol (agonist, partial agonist; pEC50 7.9-8.8; human; PMID 8719421, 20590599)
Approved drug: carazolol (agonist, partial agonist, non-selective; pKi 8.4-8.7; human; PMID 8719421, 21152092, 20590599, 7557816)
Approved drug: carvedilol (agonist, partial agonist; pEC50 6.1-7.2; human; PMID 16129733)
Approved drug: carvedilol (agonist, partial agonist; pKi 8.3-9.4; human; PMID 15655528, 10411574, 28400472)
Approved drug: dobutamine (agonist, partial agonist; pKi 5.1; human; PMID 21152092, 20590599)
Approved drug: dobutamine (agonist, partial agonist; pEC50 6.3-6.4; human; PMID 20590599, 16129733)
Approved drug: fenoterol (agonist; pEC50 7.6-7.7; human; PMID 20590599, 16129733, 36495629)
Approved drug: fenoterol (agonist; pKi 4.3-5.4; human; PMID 14730417, 21152092, 20590599)
Approved drug: formoterol (agonist; pEC50 7.6-9.2; human; PMID 20590599, 22588259, 16434564, 16129733, 23131596)
Approved drug: formoterol (agonist; pKi 5.0-5.8; human; PMID 14730417, 21152092, 20590599, 16434564)
Approved drug: indacaterol (agonist; pEC50 6.7-8.8; human; PMID 22588259, 16434564, 23131596)
Approved drug: indacaterol (agonist; pKi 5.5; human; PMID 16434564)
Approved drug: isoprenaline (agonist; pEC50 7.2-8.6; human; PMID 8719421, 7921620, 20590599, 32813332, 16129733, 37656760, 23131596)
Approved drug: isoprenaline (agonist; pKi 5.1-6.2; human; PMID 8982677, 8719421, 7921620, 9117106, 14730417, 14744619, 21152092, 20590599, 24183974)
Approved drug: labetalol (agonist, partial agonist; pEC50 5.0; human; PMID 16129733)
Approved drug: labetalol (agonist, partial agonist; pKi 6.2; human; PMID 15655528, 21152092)
Approved drug: mirabegron (agonist; pEC50 5.0-7.7; rat; PMID 32813332, 23239087)
Approved drug: mirabegron (agonist, selective; pEC50 7.6-8.9; human; PMID 17293563, 35693456, 32813332, 23239087, 37656760)
Approved drug: mirabegron (agonist; pEC50 7.3; mouse; PMID 32813332)
Approved drug: oxprenolol (agonist, partial agonist; pEC50 7.1-7.3; human; PMID 7921620, 20590599)
Approved drug: oxprenolol (agonist, partial agonist; pKi 6.3-7.2; human; PMID 7921620, 20590599)
Approved drug: pindolol (agonist, partial agonist; pKi 7.1-8.0; human; PMID 7921620, 14730417, 21152092, 20590599, 21870877)
Approved drug: pindolol (agonist, partial agonist; pEC50 5.7-7.4; human; PMID 7921620, 20590599, 16129733)
Approved drug: procaterol (agonist; pKi 4.0; human; PMID 20590599)
Approved drug: procaterol (agonist; pEC50 5.2; human; PMID 20590599)
Approved drug: salbutamol (agonist, partial agonist; pEC50 4.8-6.3; human; PMID 20590599, 16601951, 16434564, 16129733, 23131596)
Approved drug: salbutamol (agonist, partial agonist; pKi 4.0-4.6; human; PMID 15655528, 14730417, 21152092, 20590599, 16434564)
Approved drug: salmeterol (agonist, partial agonist; pKi 5.1-6.3; human; PMID 15655528, 14730417, 21152092, 20590599, 16434564)
Approved drug: salmeterol (agonist, partial agonist; pEC50 6.0-7.6; human; PMID 20590599, 22588259, 16434564, 16129733, 23131596, 7557816)
Approved drug: terbutaline (agonist, partial agonist; pEC50 5.5-5.9; human; PMID 20590599, 16129733)
Approved drug: terbutaline (agonist, partial agonist; pKi 3.7-4.1; human; PMID 15655528, 14730417, 21152092, 20590599)
Approved drug: vibegron (agonist, selective; pEC50 8.7-9.0; human; PMID 26709102, 27965369, 35693456, 37656760)
Approved drug: vibegron (agonist; pEC50 7.1; rat; PMID 26709102, 27965369)
Approved drug: vilanterol (agonist; pEC50 7.4; human; PMID 23131596)
Approved drug: acebutolol (antagonist, partial agonist; pKi 4.4; human; PMID 15655528)
Approved drug: alprenolol (antagonist, partial agonist; pKi 7.0; mouse; PMID 7921620)
Approved drug: alprenolol (antagonist, partial agonist; pKi 6.9-7.5; human; PMID 15655528, 9131260, 7921620, 14730417, 21152092)
Approved drug: atenolol (antagonist; pKi 3.6-4.1; human; PMID 10079020, 15655528)
Approved drug: betaxolol (antagonist; pKi 6.0; human; PMID 15655528)
Approved drug: betaxolol (antagonist; pA2 5.2-5.5; human; PMID 16129733)
Approved drug: bisoprolol (antagonist; pA2 5.0-5.4; human; PMID 16129733)
Approved drug: bisoprolol (antagonist; pKi 5.7; human; PMID 15655528, 28400472)
Approved drug: bunolol (antagonist, non-selective; pKi 6.8; human; PMID 14744619)
Approved drug: bunolol (antagonist, non-selective; pKi 6.4; rat; PMID 14744619)
Approved drug: bunolol (antagonist, non-selective; pKi 6.3; mouse; PMID 14744619)
Approved drug: bupranolol (antagonist, non-selective; pKi 6.8-7.3; human; PMID 10079020, 15655528, 10411574, 7557816)
Approved drug: bupranolol (antagonist; pA2 6.7-7.1; human; PMID 16129733)
Approved drug: carazolol (antagonist, partial agonist; pKi 8.4-8.7; human; PMID 8719421, 21152092, 20590599, 7557816)
Approved drug: carvedilol (antagonist, partial agonist; pKi 8.3-9.4; human; PMID 15655528, 10411574, 28400472)
Approved drug: labetalol (antagonist, partial agonist; pKi 6.2; human; PMID 15655528, 21152092)
Approved drug: metoprolol (antagonist; pKi 5.2; human; PMID 15655528, 10411574)
Approved drug: metoprolol (antagonist; pA2 4.6-5.0; human; PMID 16129733)
Approved drug: nadolol (antagonist, partial agonist; pA2 6.3-6.6; human; PMID 16129733)
Approved drug: nadolol (antagonist, partial agonist; pKi 6.2-6.3; human; PMID 15655528, 10411574, 21152092)
Approved drug: nebivolol (antagonist; pKi 6.4-7.0; human; PMID 20590599, 28400472)
Approved drug: oxprenolol (antagonist, partial agonist; pKi 6.3-7.2; human; PMID 9131260, 7921620, 20590599)
Approved drug: pindolol (antagonist, partial agonist; pKi 7.1-8.0; human; PMID 9131260, 7921620, 14730417, 20590599)
Approved drug: practolol (antagonist; pKi 4.0; human; PMID 15655528)
Approved drug: propranolol (antagonist, partial agonist, non-selective; pKi 6.5; rat; PMID 14744619)
Approved drug: propranolol (antagonist, partial agonist, non-selective; pKi 6.3-7.2; human; PMID 10079020, 15655528, 7921620, 14744619)
Approved drug: propranolol (antagonist, partial agonist, non-selective; pKi 6.6-6.8; mouse; PMID 7921620, 14744619)
Approved drug: sotalol (antagonist; pKi 5.1; human; PMID 15655528)
Approved drug: sotalol (antagonist; pA2 4.9-5.3; human; PMID 16129733)
Approved drug: timolol (antagonist; pA2 6.6-6.9; human; PMID 16129733)
Approved drug: timolol (antagonist; pKi 6.8; human; PMID 15655528, 21152092)
BRL37344 (agonist; pKi 6.5; mouse; PMID 8719421, 7921620)
BRL37344 (agonist; pEC50 9.3-9.4; mouse; PMID 8719421, 7921620)
BRL37344 (agonist, partial agonist; pEC50 6.3-7.8; human; PMID 7921620, 20590599, 11249148, 17293563, 16129733, 7557816)
BRL37344 (agonist, partial agonist, selective; pKi 6.4-7.0; human; PMID 8719421, 7903415, 7912272, 14730417)
CGP12177 (agonist, partial agonist; pEC50 7.4; mouse; PMID 8719421, 7921620)
CGP12177 (agonist, partial agonist, selective; pKi 7.0-7.1; human; PMID 15655528, 9131260, 8719421, 7921620, 14730417, 7557816)
CGP12177 (agonist, partial agonist; pKi 6.8; mouse; PMID 8719421, 7921620)
CGP12177 (agonist, partial agonist; pEC50 6.6-7.0; human; PMID 8719421, 7921620, 20590599, 16129733)
CL316243 (agonist; pEC50 7.6-9.8; mouse; cAMP accumulation; PMID 17717109, 16601951)
CL316243 (agonist; pEC50 4.3-6.2; human; PMID 17293563, 16601951, 16129733)
CL316243 (agonist, selective; pKi 4.3-5.2; human; PMID 15655528, 21152092, 11249148, 16601951, 7557816)
CL316243 (agonist; pKi 5.9; mouse; binding; PMID 17717109)
ICI89406 (agonist, partial agonist; pEC50 5.0; human; PMID 23614528)
ICI89406 (agonist, partial agonist; pKi 5.7; human; PMID 15655528, 23614528)
L755507 (agonist; pKi 8.6; human; PMID 21152092, 20590599)
L755507 (agonist, selective; pEC50 10.1; human; PMID 20590599)
Ro 363 (agonist, partial agonist; pKi 4.5; human; PMID 9117106)
SR59230A (agonist, partial agonist; pKi 6.9-7.4; human; PMID 14730417, 21152092, 20590599, 36495629)
SR59230A (agonist, partial agonist; pEC50 6.5-7.6; human; PMID 20590599, 16129733, 36495629)
[125I]ICYP (agonist, partial agonist; pKd 9.0-9.8; human; PMID 8982677, 10079020, 7921620, 9117106, 14744619)
[125I]ICYP (agonist, partial agonist; pKd 9.3-9.4; mouse; PMID 14744619)
[3H](-)CGP12177 (agonist, partial agonist; pKd 7.0; human; PMID 15655528, 20590599)
[3H]L748337 (agonist, partial agonist; pKd 8.4-8.7; human; PMID 24183974)
[3H]L748337 (agonist, partial agonist; pKd 7.7; rat; PMID 24183974)
bucindolol (agonist, partial agonist; pEC50 8.2; human; PMID 7921620, 21152092, 20590599, 7557816)
bucindolol (agonist, partial agonist; pKi 7.6-8.0; human; PMID 7921620, 21152092, 20590599, 7557816)
bucindolol (agonist, partial agonist; pKi 7.7; mouse; PMID 7921620)
bucindolol (agonist, partial agonist; pEC50 7.4; mouse; PMID 7921620)
cimaterol (agonist; pEC50 7.1; mouse; PMID 7921620)
cimaterol (agonist; pKi 6.8; mouse; PMID 7921620)
clenbuterol (agonist; pKi 5.4; human; PMID 21152092, 20590599)
clenbuterol (agonist; pEC50 4.5-6.2; human; PMID 20590599, 16601951, 16129733)
cyanopindolol (agonist, partial agonist; pKi 8.4; human; PMID 20590599)
cyanopindolol (agonist, partial agonist; pEC50 8.8; human; PMID 20590599)
denopamine (agonist, partial agonist; pKi 5.3; human; PMID 21152092, 20590599)
denopamine (agonist, partial agonist; pEC50 6.3; human; PMID 20590599)
ractopamine (agonist, partial agonist; pKi 5.8; human; PMID 21152092, 20590599)
ractopamine (agonist, partial agonist; pEC50 7.0; human; PMID 20590599)
solabegron (agonist, selective; pEC50 7.6-8.7; human; PMID 23263450, 37656760, 17626794)
xamoterol (agonist, partial agonist; pEC50 4.0; human; PMID 23614528)
xamoterol (agonist, partial agonist; pKi 4.5-4.7; human; PMID 15655528, 23614528)
zinterol (agonist; pEC50 7.6; mouse; PMID 16601951)
zinterol (agonist; pKi 6.3-7.1; human; PMID 21152092, 16601951)
zinterol (agonist; pEC50 8.2-8.6; human; PMID 18684840, 16601951)
zinterol (agonist; pKi 5.5; mouse; PMID 16601951)
CGP12177 (antagonist, partial agonist; pKi 7.0-7.3; human; PMID 10079020, 15655528, 9131260, 8719421, 7921620, 14730417, 7557816)
CGP12177 (antagonist, partial agonist; pKi 6.8; mouse; PMID 9131260, 7921620)
CGP20712A (antagonist; pA2 4.9-5.4; human; PMID 16129733, 36495629)
CGP20712A (antagonist; pKi 5.1-5.7; human; PMID 10079020, 15655528, 10411574, 28400472, 36495629)
ICI118551 (antagonist; pKi 5.5-6.6; human; PMID 10079020, 15655528, 7921620, 14730417, 24183974, 36495629)
ICI118551 (antagonist; pA2 5.8-6.1; human; PMID 16129733, 36495629)
L748337 (antagonist, partial agonist; pA2 8.2; human; PMID 36495629)
L748337 (antagonist, partial agonist, selective; pKi 8.0-8.6; human; PMID 10411574, 20590599, 24183974, 36495629)
LK 204-545 (antagonist; pKi 4.3; human; PMID 10079020)
NDD-713 (antagonist; pKi 5.5; human; PMID 28400472)
NDD-825 (antagonist; pKi 5.7; human; PMID 28400472)
SR59230A (antagonist, partial agonist; pKi 6.9-8.4; human; PMID 10411574, 14730417, 21152092, 20590599, 36495629)
SR59230A (antagonist, partial agonist; pKi 8.0-8.3; mouse; PMID 16601951)
SR59230A (antagonist, partial agonist; pA2 7.2; human; PMID 36495629)
[125I]ICYP (antagonist, partial agonist; pKd 9.0-9.8; human; PMID 8982677, 10079020, 7921620, 9117106, 14744619)
[3H](-)CGP12177 (antagonist, partial agonist; pKd 6.7-7.0; human; PMID 15655528, 16129733)
[3H]L748337 (antagonist; pKd 8.7; human; PMID 24183974)
bucindolol (antagonist, partial agonist; pKi 7.7; mouse; PMID 7921620)
bucindolol (antagonist, partial agonist; pKi 7.6-8.0; human; PMID 21152092, 20590599, 7557816)
cyanopindolol (antagonist, partial agonist; pKi 8.4; human; PMID 20590599)
tertatolol (antagonist, partial agonist; pKi 7.0; mouse; PMID 14744619)
tertatolol (antagonist, partial agonist; pKi 8.0-8.6; human; PMID 14744619, 7557816)
tertatolol (antagonist, partial agonist; pKi 7.0; rat; PMID 14744619)

Rank order of potency: (-)-noradrenaline = (-)-adrenaline (Human)
Rank order of potency: (-)-noradrenaline = (-)-adrenaline (Mouse)
Rank order of potency: (-)-noradrenaline = (-)-adrenaline (Rat)